unm_swuv15a (ZFIN:ZDB-GENE-150729-15)
GO-CAM causal activity model. Organism: Danio rerio.

Annotated activities:
- ZDB-GENE-150729-15 acts causally upstream of or within digestive tract development [PMID 25824031]
- ZDB-GENE-150729-15 acts causally upstream of or within liver development [PMID 25824031]